Relations of Homo sapiens TMPRSS11D in Comparative Toxicogenomics Database, through Pathway Commons
This database curates links between chemicals and genes. Its gene-to-gene pairs are inferred by rule, often only because both genes are linked to the same chemical, so the cited papers may not show a direct effect.

TMPRSS11D has its expression controlled by PPARA [PMID 19710929].
TMPRSS11D is affected by 2,3,7,8-tetrachlorodibenzodioxine [PMID 23152189, 25270620]; Arsenic [PMID 32525701]; CGP 52608 [PMID 28238834]; Lactic Acid [PMID 30851411]; crocidolite asbestos [PMID 25351596, 29523930]; ozone [PMID 22496898]; pirinixic acid [PMID 19710929].
TMPRSS11D is in a complex with RORA.